Apbb1 (MGI:MGI:107765)
Organism: Mus musculus
Type: Gene Ontology causal activity model

Annotated activities:
- Apbb1 acts causally upstream of or within positive regulation of transcription by RNA polymerase II (input Mme) [genetic interaction: PMID 15944124]
- Apbb1 acts causally upstream of or within axon guidance (occurs in cerebral cortex) [genetic interaction: PMID 16407979]
- Apbb1 acts causally upstream of or within negative regulation of neuron differentiation (occurs in telencephalon ventricular layer) [mutant phenotype: PMID 18278038]
- Apbb1 acts causally upstream of or within extracellular matrix organization (occurs in cerebral cortex) [genetic interaction: PMID 16407979]
- Apbb1 acts causally upstream of or within neuron migration (occurs in cerebral cortex; results in movement of CNS neuron (sensu Vertebrata)) [genetic interaction: PMID 16407979]
- Apbb1 acts causally upstream of or within visual learning [mutant phenotype: PMID 14689444]
- Apbb1 has protein binding; input Dmrtb1 [physical interaction: PMID 9407065]
- Apbb1 has protein binding; input App [physical interaction: PMID 8894693]
- Apbb1 has protein binding; input Aplp1 [physical interaction: PMID 8894693]
- Apbb1 has protein binding; input Aplp2 [physical interaction: PMID 8894693]
- Apbb1 has protein binding; input Enah [physical interaction: PMID 9407065]